Relations of Homo sapiens SNAP23P1 in Comparative Toxicogenomics Database, through Pathway Commons

SNAP23P1 is affected by S-(1,2-dichlorovinyl)-L-cysteine [PMID 35811015].